Reaction: L-galactono-1,5-lactone + H2O = H(+) + L-galactonate
Mass and charge balanced.
Compounds:
- L-galactono-1,5-lactone (MNXM147496; chebi:182410), C6H10O6, charge 0, SMILES O=C1O[C@@H](CO)[C@@H](O)[C@@H](O)[C@@H]1O
- H2O (WATER; mnx:WATER), H2O, charge 0, SMILES [H]O[H]
- H(+) (MNXM1; mnx:PROTON), H, charge 1, SMILES [H+]
- L-galactonate (MNXM636; chebi:53071), C6H11O7, charge -1, SMILES O=C([O-])[C@@H](O)[C@H](O)[C@H](O)[C@@H](O)CO

The same reaction in each source database:
- KEGG: L-Galactono-1,5-lactone + H2O <=> L-Galactonate
- MetaCyc: L-galactonate + H+ <= L-galactono-1,5-lactone + H2O
- ModelSEED: H+ + L-Galactonate = H2O + L-galactono-1,5-lactone

Names: L-galactono-1,5-lactone lactonohydrolase
EC numbers: 3.1.1; 3.1.1.-
Source identifiers: KEGG R12155, MetaCyc RXN-17749, ModelSEED rxn46880
MetaNetX MNXR121137
